EBV BZLF1 to p53-mediated transcription
KEGG network element N00481, Homo sapiens
Type: Pathogen

Definition:
BZLF1 -| TP53 => (CDKN1A,GADD45,BAX,BAK1,DDB2,POLK)

Steps:
1) BZLF1 inhibits TP53.
2) TP53 induces expression of (CDKN1A,GADD45,BAX,BAK1,DDB2,POLK) (CDKN1A, GADD45A, GADD45B, GADD45G, BAX, BAK1, DDB2, POLK).

Perturbants:
- K19462 (BZLF1)  BZLF1; EBV trans-activator protein BZLF1

Genes:
- TP53; tumor protein p53 (GeneID 7157)
- CDKN1A; cyclin dependent kinase inhibitor 1A (GeneID 1026)
- GADD45A; growth arrest and DNA damage inducible alpha (GeneID 1647)
- GADD45B; growth arrest and DNA damage inducible beta (GeneID 4616)
- GADD45G; growth arrest and DNA damage inducible gamma (GeneID 10912)
- BAX; BCL2 associated X, apoptosis regulator (GeneID 581)
- BAK1; BCL2 antagonist/killer 1 (GeneID 578)
- DDB2; damage specific DNA binding protein 2 (GeneID 1643)
- POLK; DNA polymerase kappa (GeneID 51426)

Network maps:
- Epstein-Barr virus (EBV) (nt06165)

Pathways:
- Epstein-Barr virus infection (hsa05169)

Diseases:
- Burkitt lymphoma (H00008)
- Hodgkin lymphoma (H00007)
- Nasopharyngeal cancer (H00054)

References:
- Sato Y et al. Degradation of phosphorylated p53 by viral protein-ECS E3 ligase complex. PLoS Pathog 5:e1000530 (2009) doi:10.1371/journal.ppat.1000530
- Sato Y et al. Expression of Epstein-Barr virus BZLF1 immediate-early protein induces p53 degradation independent of MDM2, leading to repression of p53-mediated transcription. Virology 388:204-11 (2009) doi:10.1016/j.virol.2009.03.017
